Sapropterin
KEGG drug group DG00147

[Members]
  D08505  Sapropterin (INN)
  D01798  Sapropterin dihydrochloride (USAN); Sapropterin hydrochloride (JAN)  <JP/US>

[Comment]
  ATC code: A16AX07
